OPRK1: innate immunity interactions
Curated in InnateDB. Organism: Homo sapiens.

GABARAPL1 interacts with OPRK1 (physical association). two hybrid, PMID 16431922; anti tag coimmunoprecipitation, epithelial cell, ovary cell line, PMID 16431922; pull down, epithelial cell, ovary cell line, PMID 16431922
GABARAPL1 physically interacts with OPRK1 (physical interaction). pull down, PMID 16431922
OPRK1 interacts with GABARAP (physical association). two hybrid, PMID 16431922